Phospholipid-Cyclopropane-Fatty-Acids (cpd27863) in ModelSEED biochemistry

formula C13H23OR, charge 0; SMILES *C(=O)CCCCCCCC1CC1CC

Synonyms: a [phospholipid] fatty acid containing cyclopropane

MetaCyc Phospholipid-Cyclopropane-Fatty-Acids

Formed in:
- S-Adenosyl-L-methionine + Phospholipid-Olefinic-Fatty-Acids <=> S-Adenosyl-homocysteine + H+ + Phospholipid-Cyclopropane-Fatty-Acids (rxn17437, EC 2.1.1.79)
- S-Adenosyl-L-methionine + a [phospholipid] cis-olefinic fatty acid <=> S-Adenosyl-homocysteine + H+ + Phospholipid-Cyclopropane-Fatty-Acids (rxn58847)